Pathway figure: Decreased TRPM7 inhibits activities and induces apoptosis of bladder cancer cells via ERK1/2 pathway
Paper: Decreased TRPM7 inhibits activities and induces apoptosis of bladder cancer cells via ERK1/2 pathway. Rui Cao, et al. Oncotarget. 2016 Nov 8;7(45):72941-72960. PMC5341955, F1

Caption: From the microarray results, 1338 genes (fold change > 1.5, ) and 146 signaling pathways () were screened out. Gene ontology (GO) and Go-map network analysis by using the GCBI analysis tool suggested the calcium signaling pathway was at a central position associated with bladder cancer via the MAPK signaling pathway.
